RIP Kinase-Mediated Necrosis as an Alternative Mechanism of Photoreceptor Death
RIP Kinase-Mediated Necrosis as an Alternative Mechanism of Photoreceptor Death. Yusuke Murakami, et al. Oncotarget. 2011 Jun;2(6):497-509. PMC3248194, Figure 2

The extrinsic pathway is initiated by biding of death ligands such as TNF-α and Fas ligand to their cell-surface death receptors such as TNFR and Fas. The death domains of these receptors recruit adaptor molecules like FADD and caspase-8, which leads to the activation of caspase-8. Activated caspase-8 cleaves the effector caspases such as caspase-3, thereby activating them and inducing apoptosis. The extrinsic pathway interacts with the intrinsic pathway via caspse-8-mediated cleavage of Bid. The intrinsic pathway is initiated by release of mitochondrial intermembrane proteins such as cytochrome c and Smac/Diablo into the cytosol. Released cytochrome c forms an apoptosome with Apaf-1 and caspase-9, which leads to caspase-9 activation. Smac/Diablo enhances caspase activation through the neutralization of IAP proteins.
